ykkC-yxkD - Burkholderia
Burkholderia, RegPrecise 3

Biological process: Multidrug resistance
Regulator family: RF00442
Regulator type: RNA regulatory element
Genomes: Burkholderia xenovorans LB400 (7 genes); Burkholderia vietnamiensis G4 (7 genes); Burkholderia phymatum STM815 (7 genes)

Regulated gene orthologs, most conserved first:
- uctB (Urea carboxylase-related ABC transporter, periplasmic ligand binding protein): 3 of 3 genomes (Bxe_B1377, Bcep1808_5575, Bphy_3974)
- amt1 (Urea carboxylase-related aminomethyltransferase (EC 2.1.2.10)): 3 of 3 genomes (Bxe_B1382, Bcep1808_5576, Bphy_3977)
- amt2 (Urea carboxylase-related aminomethyltransferase (EC 2.1.2.10)): 3 of 3 genomes (Bxe_B1383, Bcep1808_5577, Bphy_3978)
- ucaA (Urea carboxylase (EC 6.3.4.6) # [Carbamoyl-phosphate synthase large chain (EC 6.3.5.5), ATP binding domain/Biotin carboxylase (EC 6.3.4.14)/Allophanate hydrolase 2 subunit 2 (EC 3.5.1.54)/Allophanate hydrolase 2 subunit 1 (EC 3.5.1.54)/Biotin carboxyl ...): 3 of 3 genomes (Bxe_B1384, Bcep1808_5578, Bphy_3979)
- ucaB (Allophanate hydrolase (EC 3.5.1.54)): 3 of 3 genomes (Bxe_B1385, Bcep1808_5579, Bphy_3980)
- uctP (Urea carboxylase-related ABC transporter, inner membrane subunit): 3 of 3 genomes (Bxe_B1386, Bcep1808_5580, Bphy_3975)
- uctA (Urea carboxylase-related ABC transporter, ATPase protein): 3 of 3 genomes (Bxe_B1387, Bcep1808_5581, Bphy_3976)
